2,4-dihydroxy-1,4-benzoxazin-3-one-glucoside dioxygenase
KEGG ortholog K13229
Symbol: BX6
EC: 1.14.11.59

Reactions catalysed
* DIBOA-glucoside + 2-Oxoglutarate + Oxygen <=> TRIBOA-glucoside + Succinate + CO2 (R08972)

Pathways
* Benzoxazinoid biosynthesis (map00402)
* Biosynthesis of various plant secondary metabolites (map00999)
* Metabolic pathways (map01100)
* Biosynthesis of secondary metabolites (map01110)

Modules
* Benzoxazinoid biosynthesis, indoleglycerol phosphate => DIMBOA-glucoside (M00952)

Functional classification
* Enzymes > 1. Oxidoreductases > 1.14  Acting on paired donors, with incorporation or reduction of molecular oxygen > 1.14.11  With 2-oxoglutarate as one donor, and incorporation of one atom of oxygen into each donor > 1.14.11.59  2,4-dihydroxy-1,4-benzoxazin-3-one-glucoside dioxygenase

References
* Jonczyk R et al. Elucidation of the final reactions of DIMBOA-glucoside biosynthesis in maize: characterization of Bx6 and Bx7. Plant Physiol 146:1053-63 (2008) doi:10.1104/pp.107.111237
